Reaction catalysed:
- 5-amino-6-(D-ribitylamino)uracil + L-tyrosine + S-adenosyl-L-methionine = 5-amino-5-(4-hydroxybenzyl)-6-(D-ribitylimino)-5,6-dihydrouracil + 2-iminoacetate + 5'-deoxyadenosine + L-methionine + H(+)
Rhea reactions: 5-amino-6-(D-ribitylamino)uracil + L-tyrosine + S-adenosyl-L-methionine = 5-amino-5-(4-hydroxybenzyl)-6-(D-ribitylimino)-5,6-dihydrouracil + 2-iminoacetate + 5'-deoxyadenosine + L-methionine + H(+) (RHEA:55200)
Cofactors recorded on its proteins: [4Fe-4S] cluster (43)
Pathways recorded on its proteins:
- Cofactor biosynthesis; coenzyme F0 biosynthesis (43)

Swiss-Prot proteins (43 in 39 organisms):
- Archaeoglobus fulgidus (strain ATCC 49558 / DSM 4304 / JCM 9628 / NBRC 100126 / VC-16): cofH (O29460)
- Cyanothece sp. (strain PCC 7425 / ATCC 29141): cofH (B8HP19)
- Gloeobacter violaceus (strain ATCC 29082 / PCC 7421): cofH (Q7NMI9)
- Haloarcula marismortui (strain ATCC 43049 / DSM 3752 / JCM 8966 / VKM B-1809) (Halobacterium marismortui): cofH (Q5UXN1)
- Halobacterium salinarum (strain ATCC 700922 / JCM 11081 / NRC-1) (Halobacterium halobium): cofH (Q9HNU8)
- Methanocaldococcus jannaschii (strain ATCC 43067 / DSM 2661 / JAL-1 / JCM 10045 / NBRC 100440) (Methanococcus jannaschii): cofH (Q58826)
- Methanocella arvoryzae (strain DSM 22066 / NBRC 105507 / MRE50): cofH (Q0W6V4)
- Methanococcoides burtonii (strain DSM 6242 / NBRC 107633 / OCM 468 / ACE-M): cofH (Q12WF5)
- Methanococcus aeolicus (strain ATCC BAA-1280 / DSM 17508 / OCM 812 / Nankai-3): cofH (A6UV11)
- Methanococcus maripaludis (strain C5 / ATCC BAA-1333): cofH (A4G0D4)
- Methanococcus maripaludis (strain C6 / ATCC BAA-1332): cofH (A9A8N5)
- Methanococcus maripaludis (strain C7 / ATCC BAA-1331): cofH (A6VI43)
- Methanococcus maripaludis (strain DSM 14266 / JCM 13030 / NBRC 101832 / S2 / LL): cofH1 (Q6M161), cofH2 (Q6M160)
- Methanococcus vannielii (strain ATCC 35089 / DSM 1224 / JCM 13029 / OCM 148 / SB): cofH (A6UR49)
- Methanoculleus marisnigri (strain ATCC 35101 / DSM 1498 / JR1): cofH (A3CRI3)
- Methanopyrus kandleri (strain AV19 / DSM 6324 / JCM 9639 / NBRC 100938): cofH (Q8TWY4)
- Methanosarcina acetivorans (strain ATCC 35395 / DSM 2834 / JCM 12185 / C2A): cofH1 (Q8TQQ0), cofH2 (Q8TQQ1)
- Methanosarcina barkeri (strain Fusaro / DSM 804): cofH1 (Q466A3), cofH2 (Q466A2)
- Methanosarcina mazei (strain ATCC BAA-159 / DSM 3647 / Goe1 / Go1 / JCM 11833 / OCM 88) (Methanosarcina frisia): cofH1 (Q8PU54), cofH2 (Q8PU53)
- Methanosphaerula palustris (strain ATCC BAA-1556 / DSM 19958 / E1-9c): cofH (B8GI94)
- Methanospirillum hungatei JF-1 (strain ATCC 27890 / DSM 864 / NBRC 100397 / JF-1): cofH (Q2FSC7)
- Methanothermobacter thermautotrophicus (strain ATCC 29096 / DSM 1053 / JCM 10044 / NBRC 100330 / Delta H) (Methanobacterium thermoautotrophicum): cofH (O26911)
- Microcystis aeruginosa (strain NIES-843 / IAM M-2473): cofH (B0JTF9)
- Mycobacterium bovis (strain ATCC BAA-935 / AF2122/97): fbiC (Q7U0G9)
- Mycobacterium leprae (strain TN): fbiC (Q9CBX6)
- Mycobacterium tuberculosis (strain ATCC 25618 / H37Rv): fbiC (P9WP77)
- Mycobacterium tuberculosis (strain CDC 1551 / Oshkosh): fbiC (P9WP76)
- Mycolicibacterium paratuberculosis (strain ATCC BAA-968 / K-10) (Mycobacterium paratuberculosis): fbiC (Q73WP9)
- Nocardia farcinica (strain IFM 10152): fbiC (Q5YQD7)
- Nostoc punctiforme (strain ATCC 29133 / PCC 73102): cofH (B2IW30)
- Nostoc sp. (strain PCC 7120 / SAG 25.82 / UTEX 2576): cofH (Q8YPR3)
- Streptomyces avermitilis (strain ATCC 31267 / DSM 46492 / JCM 5070 / NBRC 14893 / NCIMB 12804 / NRRL 8165 / MA-4680): fbiC (Q82GV2)
- Streptomyces coelicolor (strain ATCC BAA-471 / A3(2) / M145): fbiC (Q9KZZ7)
- Synechococcus elongatus (strain ATCC 33912 / PCC 7942 / FACHB-805) (Anacystis nidulans R2): cofH (Q31QF1)
- Synechococcus sp. (strain ATCC 27144 / PCC 6301 / SAUG 1402/1) (Anacystis nidulans): cofH (Q5N3T7)
- Synechocystis sp. (strain ATCC 27184 / PCC 6803 / Kazusa): cofH (P72811)
- Thermosynechococcus vestitus (strain NIES-2133 / IAM M-273 / BP-1): cofH (Q8DII8)
- Trichodesmium erythraeum (strain IMS101): cofH (Q113H3)
- Trichormus variabilis (strain ATCC 29413 / PCC 7937) (Anabaena variabilis): cofH (Q3MF37)

This is EC 2.5.1.147, 5-amino-6-(D-ribitylamino)uracil--L-tyrosine 4-hydroxyphenyl transferase.
Class: Transferases (EC 2.-.-.-) > Transferring alkyl or aryl groups, other than methyl groups (EC 2.5.-.-) > Transferring alkyl or aryl groups, other than methyl groups (EC 2.5.1.-)
Comments:
- The enzyme is involved in the production of 7,8-didemethyl-8-hydroxy-5-deazariboflavin (FO), the precursor of the redox cofactor coenzyme F420, which is found in methanogens and in various actinobacteria.
- FO is also produced by some cyanobacteria and eukaryotes.
- The enzyme, which forms a complex with EC 4.3.1.32 is a radical SAM enzyme that uses the 5'-deoxyadenosyl radical to initiate the reaction.
- Formerly EC 2.5.1.77.
